ncoa2, nuclear receptor coactivator 2 (Danio rerio)
===================================================

Lipid-related gene in the LIPID MAPS Proteome Database (LMP011504). Gene ID 81884. UniProt Q98TW1.

Synonyms: tif2; wu:fc41a10; wu:fe26a11
GO function: histone acetyltransferase activity (IEA); signal transducer activity (IEA); thyroid hormone receptor binding (IPI); thyroid hormone receptor coactivator activity (ISS)
GO process: granulocyte differentiation (IMP); myeloid cell differentiation (IMP); positive regulation of receptor activity (ISS); primitive hemopoiesis (IMP); regulation of transcription, DNA-templated (ISS); transcription, DNA-templated (IEA)
GO component: nucleus (ISS)
Domains: Domain of unknown function DUF1518; Myc-type, basic helix-loop-helix (bHLH) domain; Nuclear receptor coactivator; Nuclear receptor coactivator 2; Nuclear receptor coactivator Src-1; Nuclear receptor coactivator, Ncoa-type, interlocking; Nuclear receptor coactivator, interlocking; PAS domain; PAS_fold; Steroid receptor coactivator